Folic acid network
Mus musculus pathway, WikiPathways WP1273
This pathway was inferred from Homo sapiens pathway WP176(r30153)] with a 58% conversion rate.
Classified as: folate metabolic pathway

The folic acid-centred micronutrient biological network. The most relevant biochemical processes related to folic acid in the context of metabolism, oxidation and inflammation are represented. Also, the compartmental separation (intracellular vs. plasma) is presented, identifying the folic acid centred plasma metabolome.

How the pathway is wired (the order is not curated; it follows the arrows of the diagram):
1. Txnrd2 leads to Thioredoxin
2. Thioredoxin leads to Lipoic acid
3. Thioredoxin leads to Uric acid
4. Thioredoxin leads to Ascorbic acid
5. Thioredoxin leads to a Tocopherol
6. Lipoic acid leads to ROS (dashed line; PMID 18409172)
7. Lipoic acid leads to SOD (dashed line)
8. F2-Isoprostane leads to iPF2-alpha
9. SOD leads to H₂O₂
10. H₂O₂ leads to Gpx2
11. Uric acid leads to ROS (dashed line; PMID 18466421)
12. Uric acid leads to Xanthine
13. Uric acid leads to SOD (dashed line)
14. Uric acid leads to Uric acid
15. Xanthine leads to Xdh
16. Xdh leads to Hypoxanthine
17. Hypoxanthine leads to Uric acid
18. Hypoxanthine leads to Hypoxanthine
19. Ascorbic acid leads to ROS (dashed line)
20. Ascorbic acid leads to SOD (dashed line)
21. Ascorbic acid leads to Ascorbic acid
22. a Tocopherol leads to SOD (dashed line)
23. a Tocopherol leads to Alox5 (PMID 16011463)
24. a Tocopherol leads to COX1
25. a Tocopherol leads to COX2
26. a Tocopherol leads to a-tocopherol
27. Alox5 leads to 5-HPETE
28. Alox5 leads to Lipoxin A4
29. Alox5 leads to Lipoxin B4
30. Leukotriene A4 leads to Leukotriene B4
31. Leukotriene A4 leads to Leukotriene C4
32. Leukotriene B4 leads to Leukotriene B4
33. Leukotriene C4 leads to Leukotriene D4
34. Leukotriene C4 leads to Leukotriene C4
35. Leukotriene D4 leads to LeukotrieneE4
36. Leukotriene D4 leads to Leukotriene D4
37. LeukotrieneE4 leads to Leukotriene F4
38. LeukotrieneE4 leads to LeukotrieneE4
39. Lipoxin A4 leads to Lipoxin A4
40. COX1 leads to PGG2
41. COX1 leads to PGE3
42. PGG2 leads to Endoperoxidase
43. Endoperoxidase leads to PGH2
44. Endoperoxidase leads to PGG3
45. PGH2 leads to Ptges
46. PGH2 leads to THAS
47. PGH2 leads to Ptgds
48. PGH2 leads to Ptgis
49. PGH2 leads to PGFS
50. Ptges leads to PGH3
51. Ptges leads to PGE2
52. PGE2 leads to PGE2
53. THAS leads to Thromboxane B2
54. Ptgds leads to PGD2
55. PGD2 leads to PGD2
56. Ptgis leads to PGI2
57. PGI2 leads to PGI2
58. PGFS leads to PGF2a
59. PGF2a leads to PGF2a
60. PGG3 leads to Ptges
61. PGE3 leads to Endoperoxidase
62. COX2 leads to PGG2
63. COX2 leads to PGE3
64. Selenium leads to TRXR 3
65. Selenium leads to Sepx1 (Msrb1)
66. Selenium leads to Sepw1 (Selenow)
67. Selenium leads to Selk (Selenok)
68. Selenium leads to Gpx1 (PMID 18598592)
69. Selenium leads to Alox5
70. Selenium leads to Selenium
71. Sepw1 (Selenow) leads to Glutathione
72. Glutathione leads to ROS
73. Glutathione leads to Gpx1
74. Glutathione leads to Glutathione
75. Selk (Selenok) leads to ROS (dashed line; PMID 16962588)
76. Manganese leads to SOD
77. Zinc leads to Sepx1 (Msrb1)
78. Zinc leads to SOD
79. Zinc leads to Zinc
80. Gpx3 leads to Glutathione disulfide
81. Gpx3 leads to H₂O
82. Glutathione disulfide leads to Gsr
83. Gsr binds NADPH
84. Gsr leads to Glutathione
85. NADPH leads to NADPH
86. Copper leads to SOD
87. Copper leads to Copper
88. Riboflavin <-> FMN1
89. FMN1 <-> FAD
90. FMN1 leads to Pnpo
91. FAD leads to Xdh
92. FAD leads to Gsr
93. FAD leads to Kmo
94. FAD leads to Mthfr
95. Kmo leads to Tryptophan
96. Niacin leads to NADPH
97. Niacin leads to NADP
98. Niacin leads to 1-Methylnicotinamide
99. NADP leads to Gsr
100. NADP leads to NADP
101. 1-Methylnicotinamide leads to 1-methylnicotinamide
102. Mthfr leads to FOLIC ACID
103. FOLIC ACID leads to L-Glutamic acid
104. FOLIC ACID leads to Ethanolamine
105. FOLIC ACID leads to Heme
106. FOLIC ACID leads to 5,10-METHYL-THF
107. FOLIC ACID leads to FOLIC ACID
108. L-Glutamic acid leads to Methylmalonic acid
109. L-Glutamic acid leads to Calcium (dashed line)
110. L-Glutamic acid leads to L-Glutamic acid
111. Methylmalonic acid leads to Methylmalonic acid
112. Adipic acid leads to Adipic acid
113. Calcium leads to Transcobalamin
114. Calcium leads to Calcium
115. Transcobalamin leads to Vitamin B12 (PMID 6295699, 1184739)
116. Vitamin B12 leads to Mtr (dashed line; PMID 11731805, 10444342)
117. Vitamin B12 leads to Vitamin B12
118. Mtr leads to L-Methionine (PMID 10448523, 8968737)
119. L-Methionine leads to Glutathione
120. L-Methionine leads to Cysteine
121. L-Methionine leads to Betaine
122. L-Methionine leads to Methionine
123. Cysteine leads to Glutathione
124. Cysteine leads to Cysteine
125. Betaine leads to Choline
126. Betaine leads to Mtr
127. Choline leads to Carnitine
128. S-Adenosylmethionine leads to S-Adenosylmethionine
129. Ethanolamine leads to Choline
130. Ethanolamine leads to Ethanolamine
131. Heme leads to Cat
132. Heme leads to COX1
133. Heme leads to COX2
134. Heme leads to THAS
135. Heme leads to Ptgds
136. Heme leads to Ptgis
137. Cat leads to O₂
138. Cat leads to H₂O
139. 5,10-METHYL-THF leads to Homocysteine (dashed line; PMID 16047261)
140. 5,10-METHYL-THF leads to 5,10-METHYL-THF
141. Homocysteine leads to ROS
142. Homocysteine leads to Cbs
143. Homocysteine leads to Mtr
144. Homocysteine leads to Homocysteine
145. Cbs leads to Cystathione
146. 2-Ketobutyric acid leads to 2-Ketobutyric acid
147. Pnpo leads to Pyridoxal-5'-phosphate
148. Pyridoxal-5'-phosphate binds Cbs
149. Pyridoxal-5'-phosphate leads to LA (n-6)
150. Pyridoxal-5'-phosphate leads to Pyridoxal-5'-phosphate
151. LA (n-6) leads to Fads2
152. LA (n-6) leads to AA (n-6)
153. LA (n-6) leads to LA (n-6)
154. AA (n-6) leads to COX1
155. AA (n-6) leads to 15-HETE
156. AA (n-6) leads to COX2
157. AA (n-6) leads to d4 desaturase
158. AA (n-6) leads to AA (n-6)
159. 15-HETE leads to Alox5
160. 15-HETE leads to 15-HETE
161. d4 desaturase leads to C22:5 (n-6)
162. d4 desaturase leads to DHA (n-3)
163. C22:5 (n-6) leads to C22:5 (n-6)
164. DHA (n-3) leads to DHA (n-3)
165. S-Adenosylhomocysteine <-> S-Adenosylmethionine
166. S-Adenosylhomocysteine leads to Cbs (PMID 10448523)
167. S-Adenosylhomocysteine leads to S-Adenosylhomocysteine
168. ALA (n-3) leads to Fads2
169. ALA (n-3) leads to ALA (n-3)
170. Iron leads to Heme
171. Iron leads to Iron
172. d5 desaturase leads to EPA (n-3)
173. d5 desaturase leads to AA (n-6)
174. EPA (n-3) leads to COX1
175. EPA (n-3) leads to COX2
176. EPA (n-3) leads to d4 desaturase
177. EPA (n-3) leads to EPA (n-3)
178. Glycine leads to Glycine
179. Serine leads to Cbs
180. Serine leads to Serine
181. Cobalamin leads to Mtr
182. Cobalamin leads to Transcobalamin
183. Cobalamin leads to Cobalamin
184. Thromboxane A2 leads to Thromboxane B2
185. Thromboxane A2 leads to Tromboxane A2

Also drawn, without a connecting line: Txnrd1; B; Gpx4; Gpx6; T; IE; TT; CN

Members (29): Ptges, Ptgis, Gpx6, Fads2, Cbs, Txnrd2, Cat, Mthfr, Kmo, Gpx2, FMN1, Ptgds, Selenok, Selenow, Gpx3, Mtr, Alox5, COX1, Msrb1, Gsr, Ie, Thioredoxin, Xdh, Txnrd1, Pnpo, Gpx1, COX2, T, Gpx4

Compounds: Zinc (HMDB0015532), Vitamin B12 (HMDB0000607), L-Glutamic acid (HMDB0000148), PGI2, Lipoic acid (HMDB0001451), Homocysteine (HMDB0000742), Cobalamin (HMDB0002174), DHA (n-3) (HMDB0002183), Uric acid (HMDB0000289), Glycine (HMDB0000123), Tryptophan (HMDB0000929), Leukotriene B4 (HMDB0001085), Homocysteine, LeukotrieneE4 (HMDB0002200), a-tocopherol (HMDB0001893), Pyridoxal-5'-phosphate (HMDB0001491), S-Adenosylhomocysteine (HMDB0000939), PGG2 (HMDB0003235), Nicotinamide (PubChem-compound 936), Glutathione (HMDB0000125), Copper (HMDB0000657), 15-HETE (HMDB0011134), Lipoxin A4 (HMDB0004385), Adipic acid (HMDB0000448), S-Adenosylmethionine (HMDB0001185), Calcium (HMDB0000464), Leukotriene C4 (HMDB0001198), Manganese (HMDB0001333), LA (n-6) (HMDB0000673), Choline (HMDB0000097), Methionine sulfoxide (HMDB0002005), Ascorbic acid (HMDB0000044), PGH3, L-Methionine (HMDB0000696), Methylmalonic acid (HMDB0000202), Thromboxane A2 (HMDB0001452), PGI2 (HMDB0001335), PGG3, C22:5 (n-6) (HMDB0001976), Methionine (HMDB0000696), Leukotriene A4 (HMDB0001337), NADPH (HMDB0000221), Iron (HMDB0000692), FAD (PubChem-compound 703), Thromboxane B2 (HMDB0003252), Leukotriene D4 (HMDB0003080), Cysteine (HMDB0000574), Carnitine (HMDB0000062), Selenium (HMDB0001349), AA (n-6) (HMDB0001043), 5-HPETE (HMDB0001193), Riboflavin (HMDB0000244), Betaine (HMDB0000043), NADP (HMDB0000217), Tromboxane A2 (HMDB0001452), O₂ (HMDB0001377), Leukotriene F4, F2-Isoprostane (HMDB0004659), 1-methylnicotinamide (HMDB0000699), H₂O (HMDB0002111), 5,10-METHYL-THF (HMDB0001396), Ethanolamine (HMDB0000149), PGE3 (HMDB0002664), ALA (n-3) (HMDB0001388), FOLIC ACID (HMDB0000121), Heme (HMDB0003178), iPF2-alpha (HMDB0004659), Serine (HMDB0000187), PGF2a (HMDB0001139), PGE2, Xanthine (HMDB0000292), a Tocopherol (HMDB0001893), EPA (n-3) (HMDB0001999), 1-Methylnicotinamide (HMDB0000699), 2-Ketobutyric acid (HMDB0000005), H₂O₂ (HMDB0003125), Hypoxanthine (HMDB0000157), Lipoxin B4 (HMDB0005082), PGD2 (HMDB0001403), Niacin (HMDB0001406), PGH2 (HMDB0001381), Cystathione (HMDB0000099), ROS (CHEBI:26523), Glutathione disulfide (PubChem-compound 65359)

Diagram labels: Interconversion; INTRACELULAR; PLASMA; Binding; Transformation; METABOLITE; Influence on expression; Generic enzyme; Transport; Competition; Main functions
Literature for components:
- Leukotriene F4: PMID 6300970
- F2-Isoprostane: PMID 8534261
- ROS: PMID 14726604, 8846925
References:
- Longhi RC et al. (1977) Cystathionine beta-synthase deficiency: a qualitative abnormality of the deficient enzyme modified by vitamin B6 therapy. Pediatr Res.. PMID 840498
- https://analysis.ingenuity.com/ Prostaglandin and Leukotriene Metabolism Ingenuity software.
- Basu S. (2004) Isoprostanes: novel bioactive products of lipid peroxidation. Free Radic Res.. PMID 15104204
- Ben van Ommen et al. (2008) A network biology model of micronutrient related health Br J Nutr. PMID 18598592
- Fowler B. (2005) Homocysteine: overview of biochemistry, molecular biology, and role in disease processes. Semin Vasc Med. PMID 16047261
- Leclerc D et al. (1996) Human methionine synthase: cDNA cloning and identification of mutations in patients of the cblG complementation group of folate/cobalamin disorders. Hum Mol Genet.. PMID 8968737
- Singh U et al. (2005) Vitamin E, oxidative stress, and inflammation. Annu Rev Nutr.. PMID 16011463
- Guzik TJ et al. (2003) Nitric oxide and superoxide in inflammation and immune regulation. J Physiol Pharmacol.. PMID 14726604
- Denis D et al. (1982) Synthesis and biological activities of leukotriene F4 and leukotriene F4 sulfone Prostaglandins.. PMID 6300970
- Petersen Shay K et al. (2008) Is alpha-lipoic acid a scavenger of reactive oxygen species in vivo? Evidence for its initiation of stress signaling pathways that promote endogenous antioxidant capacity. IUBMB Life.. PMID 18409172
- Lu C et al. (2006) Identification and characterization of selenoprotein K: an antioxidant in cardiomyocytes. FEBS Lett.. PMID 16962588
- Selhub J. (1999) Homocysteine metabolism. Annu Rev Nutr. PMID 10448523
- Fernandes-Costa F: Metz J. (1982) Vitamin B12 binders (transcobalamins) in serum. Crit Rev Clin Lab Sci.. PMID 6295699
- http://lpi.oregonstate.edu/infocenter/vitamins/vitaminB6/ Vitamin B 6 Linus Paulin institute.
- Wilson A, Platt R, Wu Q, Leclerc D, Christensen B, Yang H, Gravel RA, Rozen R (1999) A common variant in methionine synthase reductase combined with low cobalamin (vitamin B12) increases risk for spina bifida. Molecular genetics and metabolism. PMID 10444342
- (1998) Food and Nutrition Board, Institute of Medicine. Vitamin B6. Dietary Reference Intakes: Thiamin, Riboflavin, Niacin, Vitamin B6, Vitamin B12, Pantothenic Acid, Biotin, and Choline. Washington D.C.: National Academies Press. ISBN 978-0-309-06411-8
- Bandarian V et al. (2002) Domain alternation switches B(12)-dependent methionine synthase to the activation conformation. Nat Struct Biol.. PMID 11731805
- Kryukov GV et al. (2002) Selenoprotein R is a zinc-containing stereo-specific methionine sulfoxide reductase. Proc Natl Acad Sci U S A.. PMID 11929995
- http://lpi.oregonstate.edu/infocenter/vitamins/fa/ Folic acid Linus Pauling Institute.
- WikiPathways Selenoproteins http://www.wikipathways.org/index.php/Pathway:Homo_sapiens:Selenoproteins. WikiPathways WP28
- Vladimir Kery et al. (1999) Binding of Pyridoxal 5'-Phosphate to the Heme Protein Human Cystathionine β-Synthase Biochemistry 38(9). DOI 10.1021/bi981808n
- Selhub J. (1999) Homocysteine metabolism. Annu Rev Nutr.. PMID 10448523
- Proctor PH. (1996) Free radicals, uric acid, and human disease. Free Radic Biol Med.. PMID 8846925
- George J et al. (2008) The role of urate and xanthine oxidase inhibitors in cardiovascular disease. Cardiovasc Ther.. PMID 18466421
- https://analysis.ingenuity.com/pa/ Prostaglandin and Leukotriene Metabolism Ingenuity software.
- Hall CA (1975) Transcobalamins I and II as natural transport proteins of vitamin B12. The Journal of clinical investigation. PMID 1184739
- https://analysis.ingenuity.com/ Arachidonic Acid Metabolism Ingenuity sofware.
- Morrow JD et al. (1996) The isoprostanes. Current knowledge and directions for future research. Biochem Pharmacol.. PMID 8534261